HUIC complex
Homo sapiens, CORUM

The HUIC complex has been isolated after treating cells with hydroxyurea.

Synonyms: BRCA1-BARD1 complex
Functions: cell cycle checkpoint signaling; nucleus; regulation of cell cycle
Disease: BRCA1 is involved in breast cancer.
Purification: cosedimentation through density gradient; ion exchange chromatography
Reference: PMID 11504724

Subunits (2):
- BARD1 (BRCA1 associated RING domain 1): BRCA1-associated RING domain protein 1
- BRCA1 (BRCA1 DNA repair associated): Breast cancer type 1 susceptibility protein
